MNXR200119: reaction in the MetaNetX namespace

Reaction: (3S)-3-[2-methyl-3-(3-methylbut-2-en-1-yl)oxiran-2-yl]-4-methylidenecyclohexan-1-one + a reduced flavin + O2 = 5-dehydro-6-demethoxyfumagillol + an oxidized flavin + H2O
Not balanced or not checked.
Compounds:
- (3S)-3-[2-methyl-3-(3-methylbut-2-en-1-yl)oxiran-2-yl]-4-methylidenecyclohexan-1-one (MNXM1378108; chebi:193168), C15H22O2, charge 0, SMILES C=C1CCC(=O)C[C@@H]1C1(C)OC1CC=C(C)C
- a reduced flavin (MNXM728238; chebi:62787), C12H11N4O2*, charge 0, SMILES [*]N1C2=CC(C)=C(C)C=C2NC2=C1NC(=O)NC2=O
- O2 (MNXM735438; chebi:15379), O2, charge 0, SMILES O=O
- 5-dehydro-6-demethoxyfumagillol (MNXM1378287; chebi:193517), C15H22O3, charge 0, SMILES CC(C)=CC[C@H]1O[C@]1(C)[C@H]1CC(=O)CC[C@]12CO2
- an oxidized flavin (MNXM729100; chebi:60531), C12H8N4O2*, charge -1, SMILES [*]N1C2=CC(C)=C(C)C=C2N=C2C(=O)[N-]C(=O)N=C21
- H2O (WATER; mnx:WATER), H2O, charge 0, SMILES [H]O[H]

The same reaction in each source database:
- MetaCyc RXN-23552: (3S)-3-[2-methyl-3-(3-methylbut-2-en-1-yl)oxiran-2-yl]-4-methylidenecyclohexan-1-one + dioxygen + a reduced [NADPH-hemoprotein reductase] => 5-dehydro-6-demethoxyfumagillol + an oxidized [NADPH-hemoprotein reductase] + H2O
